Organism: Arabidopsis thaliana
Source: PlantGSEA

Genes (104):
ADK1, ADK2, ADSS, ALN, AMK2, APK, APK3, APK4, APS3, APS4, APT1, APT2, APT3, APT4, APT5, APY1, APY2, ASE1, ASE2, ASE3, AT1G01210, AT1G16350, AT1G31220, AT1G36280, AT1G61700,
AT1G63660, AT1G72880, AT1G79470, AT2G26230, AT2G35040, AT2G35390, AT2G37690, AT2G44530, AT3G04050, AT3G06200, AT3G25960, AT3G49160, AT3G52990, AT3G55650, AT3G55810, AT4G04880, AT4G09520, AT4G13720, AT4G14930, AT4G18440, AT4G23900, AT4G26390, AT5G08570, AT5G14580, AT5G50370,
AT5G56350, AT5G63680, AT5G63960, DPB2, EMB2813, FAC1, FHIT, HGPT, ICU2, NDPK2, NF-YC10, NRPA1, NRPA2, NRPB1, NRPB10, NRPB11, NRPB12, NRPB2, NRPB3, NRPB4, NRPB5, NRPB6A, NRPB6B, NRPB7, NRPB8A,
NRPB8B, NRPB9A, NRPC1, NRPC2, NRPD2B, NRPD7, NRPE5, NRPE7, PKP-BETA1, PKp3, POLA2, POLA3, POLD2, POLD3, POLD4, PRS2, PUR2, PUR4, PUR7, RIF10, RNR1, RNR2A, RPC14, TIL1, TIL2,
TSO2, TTL, URE, XDH1

Purine metabolism

Gene set: KEGG_PURINE_METABOLISM
NA
Authors: Liming Lai and Xijin Ge
Collection: KEGG
